Pathway figure: Proposed model for WRKY45-dependent regulation of DP biosynthesis
Paper: WRKY45-dependent priming of diterpenoid phytoalexin biosynthesis in rice and the role of cytokinin in triggering the reaction. Aya Akagi, et al. Plant Mol Biol. 2014;86(1-2):171-183. PMC4133022, F8

Caption: Proposed model for WRKY45-dependent regulation of DP biosynthesis. BTH acts on the rice SA signaling pathway, which is split into WRKY45- and OsNPR1 subpathways. BTH primes the expression of DP biosynthetic genes via WRKY45. M. oryzae infection triggers early accumulation of CKs, which in turn act synergistically with the WRKY45-mediated SA signaling pathway to activate expression of DP biosynthetic genes, leading to accumulation of DPs. MKK4-dependent pathways are also shown
